# NGL
Organism: Homo sapiens
Source: CellChatDB, pathway

Members (6):
- LRRC4, LRRC4B, LRRC4C, NTNG1, NTNG2, PTPRF